Organism: Salmonella paratyphi C (strain RKS4594)

Member: Glycogen debranching enzyme, gene glgX (SPC_3606), UniProt C0Q0L1, EC 3.2.1.196
  Hydrolysis of (1->6)-alpha-D-glucosidic linkages to branches with degrees of polymerization of three or four glucose residues in limit dextrin.
  Evidence for the pathway: by sequence model

Pathway: glycogen degradation (glycan degradation) in Salmonella paratyphi C (strain RKS4594).
